A human disease entry

[Genes]
  SLC6A20 (solute carrier family 6 member 20)
  SLC6A19 (solute carrier family 6 member 19)
  SLC36A2 (solute carrier family 36 member 2)

[Pathways]
  Protein digestion and absorption (hsa04974)
  Mineral absorption (hsa04978)

Name of this disease: Hyperglycinuria
KEGG disease H01304
Category: Urinary system disease

Hyperglycinuria (HG) is an autosomal recessive abnormality of renal transport of glycine, resulting from mutations in genes encoding proline and glycine transporters.

[Classification]
  Human diseases in ICD-11 classification > 05 Endocrine, nutritional or metabolic diseases > Metabolic disorders > Disorders of metabolite absorption or transport > 5C60  Disorders of amino acid absorption or transport

[Comment]
  Iminoglycinuria [DS:H00905] is related disorder.

[Cross-references]
  ICD-11: 5C60.Y
  OMIM: 138500

[References]
  Broer S et al. Iminoglycinuria and hyperglycinuria are discrete human phenotypes resulting from complex mutations in proline and glycine transporters. J Clin Invest 118:3881-92 (2008) doi:10.1172/JCI36625
